Activation of NFKB and STAT signaling pathway
Evaluation of iNOS Expression in Esophageal Cancer Patients. Romina Barani, et al. Gastrointest Tumors. 2016 Sep;3(1):44-58. PMC5040924, Fig. 12

Activation of NF-κB and STAT signaling pathway. LPS-binding protein (LBP) transfers LPS to the CD14 receptor on the cell membrane. Binding LPS activates NF-κB or AP-1. The IκB-NF-κB complex is inactive in the cytosol. After activation of the IκB/NF-κB complex, free NF-κB transfers into the nucleus and induces the expression of iNOS. IFNγ binds to IFNγR and phosphorylates STAT1. Activated STAT1 translocates into the nucleus and increases iNOS induction and NO production [].

Possible Homo sapiens genes, matched automatically to the figure's text: IFNG, IL1B, CD14, JAK1, JAK2, STAT1
